# MAPK

Organism: Schizosaccharomyces pombe
Source: iPTMnet
Note: the organism is that of the substrates

Substrates (phosphorylation sites) (1):
- rum1 (CDK inhibitor Rum1): S19 (UniProt); T13 (UniProt); PMID 12135491
